An enzyme

[Reaction]
  S-adenosyl-L-methionine + cytidine1920 in 23S rRNA = S-adenosyl-L-homocysteine + 2'-O-methylcytidine1920 in 23S rRNA

[Substrates]
  S-adenosyl-L-methionine; cytidine1920 in 23S rRNA

[Products]
  S-adenosyl-L-homocysteine; 2'-O-methylcytidine1920 in 23S rRNA

This enzyme is 23S rRNA (cytidine1920-2'-O)-methyltransferase.
EC 2.1.1.226
Class: Transferases > Transferring one-carbon groups > Methyltransferases
Systematic name: S-adenosyl-L-methionine:23S rRNA (cytidine1920-2'-O)-methyltransferase
Also called: TlyA (ambiguous)

[Comment]
  The bifunctional enzyme from Mycobacterium tuberculosis 2'-O-methylates cytidine1920 in helix 69 of 23S rRNA and cytidine1409 in helix 44 of 16S rRNA (cf. EC 2.1.1.227, 16S rRNA (cytidine1409-2'-O)-methyltransferase). These methylations result in increased susceptibility to the antibiotics capreomycin and viomycin.

[Orthologs]
  23S rRNA (cytidine1920-2'-O)/16S rRNA (cytidine1409-2'-O)-methyltransferase (tlyA, K06442): Arabidopsis AT3G25470

[History]
  EC 2.1.1.226 created 2011

[References]
  Johansen SK et al. Capreomycin binds across the ribosomal subunit interface using tlyA-encoded 2'-O-methylations in 16S and 23S rRNAs. Mol Cell 23:173-82 (2006) PMID:16857584
  Maus CE et al. Mutation of tlyA confers capreomycin resistance in Mycobacterium tuberculosis. Antimicrob Agents Chemother 49:571-7 (2005) PMID:15673735
